MNXR172456: reaction in the MetaNetX namespace

Reaction: CYP83A1 (MNXM1099921) + 2-phenylethylamine (MNXM660) = Enzyme-ligand complex (MNXM162296)
Not balanced or not checked.
Compounds:
- CYP83A1 (MNXM1099921; sabiorkM:30482)
- 2-phenylethylamine (MNXM660; chebi:225237), C8H12N, charge 1, SMILES [NH3+]CCC1=CC=CC=C1
- Enzyme-ligand complex (MNXM162296; sabiorkM:29030)

The same reaction in each source database:
- SABIO-RK 14616: 2-Phenylethylamine + CYP83A1 = Enzyme-ligand complex
